Proposed mechanism for G2 phase-specific nuclear export of CENP-F
Mechanism for G2 phase-specific nuclear export of the kinetochore protein CENP-F. Kyle M. Loftus, et al. Cell Cycle. 2017;16(15):1414-1429. PMC5553399, Figure 8

Proposed mechanism for G2 phase-specific nuclear export of CENP-F. (A) During most of interphase, the cNLS has a strong affinity toward its receptor karyopherin α, which likely correlates with high nuclear import rates, resulting in the observed nuclear localization of CENP-F. While it is clear that an active nuclear export pathway for CENP-F exists, the nuclear export receptor and the rate of nuclear export during the cell cycle remains to be established. (B) In G2 phase, Cdk1 would become active and phosphorylate the cNLS of CENP-F. Phosphorylation would weaken the interaction of CENP-F and karyopherin α, thereby slowing down nuclear import. CENP-F would then be exported from the nucleus to the cytosol in G2 phase as the nuclear export pathway would still be active and nuclear export rates would now dominate over nuclear import rates. (C) Nup133/CENP-F pathway for dynein recruitment to the cell nucleus. In G2 phase, CENP-F is recruited to the nucleus by nuclear pore protein Nup133. CENP-F in turn recruits dynein to the nucleus via adaptor proteins NudE/NudEL. This initiates G2 phase-specific transport of the cell nucleus. This pathway is regulated by Cdk1, which controls G2 phase-specific nuclear export of CENP-F (red arrow). (D) Specifically in G2 phase, the cell nucleus is recognized as cargo for dynein-dependent transport toward the minus end of microtubules.

Automatic matches of the figure's words to Homo sapiens gene names (unchecked): CENPF, NUP133, CDK1
